Organism: Saccharomyces cerevisiae S288C
Source: CYC2008 curated catalogue

Subunits:
1. NIC96
2. NSP1
3. NUP49
4. NUP57

Method: Co-purification
References: PMID 7688296

Complex: Nsp1p complex